Automatic matches of the figure's words to Homo sapiens gene names (unchecked): FAS, BID, NMT2, NMT1, PAK2, BAD, BAX, FADD

Caption: The role of myristoylation in regulating Fas/Fas ligand pathway during cytotoxic T cells activation: binding of a death ligand to Fas receptor leads to the formation of death-inducing signaling complex (DISC). DISC induces the activation of caspase 8 and caspase 3 that cleaves BID and p21-activated kinase 2 (PAK2), respectively, exposing a glycine residue that is subsequently myristoylated by NMT. This leads to subcellular localization of these pro-apoptotic proteins to the mitochondria where they mediate their pro-apoptotic effect [caspase-truncated (ct)]. Modified from Ref. ().
Paper: Myristoylation: An Important Protein Modification in the Immune Response. Daniel Ikenna Udenwobele, et al. Front Immunol. 2017;8:751. PMC5492501, F4
Pathway figure: Myristoylation in regulating Fas/Fas ligand pathway during cytotoxic T cells activation: binding of a death ligand to Fas receptor leads to the formation of death-inducing signaling complex (DISC)
